ZC3H12A (zinc finger CCCH-type containing 12A)
Signalling relations curated in SPIKE. Organism: Homo sapiens.

- Interacts with: AHSP (Y2H) [PMID 16189514, 17145710]; TRAF2 (Y2H) [PMID 16189514]; TANK (Y2H) [PMID 17145710]